Working model of convergent pLTF pathways
Mammalian target of rapamycin is required for phrenic long-term facilitation following severe but not moderate acute intermittent hypoxia. Brendan J. Dougherty, et al. J Neurophysiol. 2015 Sep;114(3):1784-1791. PMC4571765, F3

Working model of convergent pLTF pathways. The Q pathway to phrenic motor facilitation (pMF) is initiated by episodic activation of Gq protein-coupled 5-HT2 receptors (; ) followed by PKCθ activation (), new brain-derived neurotrophic factor (BDNF) synthesis (), TrkB (; Dale EA and Mitchell GS, unpublished observations), and ERK/MAP kinase activation (Hoffman et al. 2012). The mechanism whereby ERK elicits pLTF remains unknown. We propose a newly organized “S” pathway (right) to pLTF initiated by adenosine 2A (A2A) receptors (), followed by cAMP production, EPAC, Akt, and mTOR activation () and new synthesis of immature TrkB isoforms (). Mechanisms downstream of iTrkB are unknown. S-to-Q pathway inhibition via PKA (Hoffman and Mitchell 2013) diverges at cAMP based on recent observations ().
